Relations of Homo sapiens POMP in Comparative Toxicogenomics Database, through Pathway Commons
Pathway Commons computed the links between genes from records about chemicals. Many just mean that two genes share a chemical or a treatment in the cited papers.

POMP has its state changed by AQP7 [PMID 11972053, 32406909]; AQP9 [PMID 11972053, 19341753, 32406909]; AS3MT [PMID 28537708, 32406909]; CTSL [PMID 23968587, 32406909]; GSTO1 [PMID 16930657, 32406909]; PNP [PMID 12928150, 19248796, 32406909]; SLCO1B1 [PMID 16479312, 32406909].
POMP is affected by Lactic Acid [PMID 30851411]; acrylamide [PMID 32763439]; aflatoxin B1 [PMID 30157460]; arsenite(3-) [PMID 32406909]; benzo[a]pyrene [PMID 27901495]; bisphenol A [PMID 29275510, 33221593]; cadmium atom [PMID 35301059]; chloropicrin [PMID 26352163]; copper(II) chloride [PMID 17211630]; copper(II) sulfate [PMID 19549813]; cyclosporin A [PMID 20106945]; dicrotophos [PMID 28302478]; doxorubicin [PMID 29803840]; sodium arsenite [PMID 28595984, 29361514, 34032870]; valproic acid [PMID 23179753, 25979313]; vorinostat [PMID 27188386].
POMP is in a complex with G3BP1.